# NrdR regulon

Organism: Lactobacillus fermentum IFO 3956
Source: RegPrecise 3
Regulator type: Transcription factor
Regulation mode: repressor
Size: 9 genes in 3 operons
Method: comparative genomics reconstruction; positions are relative to the first gene's start codon

Regulated operons:
- nrdI-nrdE-nrdF-nrdF. Site: CCACAACATCTTGTGA at -30 (score 4.7). Genes: nrdI (LAF_1675): Ribonucleotide reduction protein NrdI; nrdE (LAF_1674): Ribonucleotide reductase of class Ib (aerobic), alpha subunit (EC 1.17.4.1); nrdF (LAF_1673): Ribonucleotide reductase of class Ib (aerobic), beta subunit (EC 1.17.4.1); nrdF (LAF_1672): Ribonucleotide reductase of class Ib (aerobic), beta subunit (EC 1.17.4.1).
- nrdH-nrdE-nrdF. Sites: CCACCATATCTTGTGT at -109 (score 5.4); GCACGAGATATGGTGG at -78 (score 4.4). Genes: nrdH (LAF_0281): Glutaredoxin-like protein NrdH; nrdE (LAF_0280): Ribonucleotide reductase of class Ib (aerobic), alpha subunit (EC 1.17.4.1); nrdF (LAF_0279): Ribonucleotide reductase of class Ib (aerobic), beta subunit (EC 1.17.4.1).
- nrdD-nrdG. Sites: CCACAAGATCTTGTAA at -99 (score 4.7); AAACTATATGTTGTGT at -68 (score 5.3). Genes: nrdD (LAF_1376): Ribonucleotide reductase of class III (anaerobic), large subunit (EC 1.17.4.2); nrdG (LAF_1375): Ribonucleotide reductase of class III (anaerobic), activating protein (EC 1.97.1.4).

Biological process: Deoxyribonucleotide biosynthesis
Effector: Deoxyribonucleotides
Regulator family: NrdR
Regulator locus tag: LAF_1314
Regulog: NrdR - Lactobacillaceae
